Reaction: NADH + neoabietadienal + H(+) = isopimara-7,15-dienol + NAD(+)
Mass and charge balanced.
Compounds:
- NADH (MNXM10; chebi:57945), C21H27N7O14P2, charge -2, SMILES NC(=O)C1=CN([C@@H]2O[C@H](COP(=O)([O-])OP(=O)([O-])OC[C@H]3O[C@@H](N4C=NC5=C4N=CN=C5N)[C@H](O)[C@@H]3O)[C@@H](O)[C@H]2O)C=CC1
- neoabietadienal (MNXM165010; metacycM:CPD-8711), C20H30O, charge 0, SMILES CC(C)=C1C=C2CCC3[C@](C)(CCC[C@@]3(C)C=O)[C@H]2CC1
- H(+) (MNXM1; mnx:PROTON), H, charge 1, SMILES [H+]
- isopimara-7,15-dienol (MNXM738434; chebi:52484), C20H32O, charge 0, SMILES C=C[C@@]1(C)CC[C@H]2C(=CC[C@H]3[C@](C)(CO)CCC[C@]23C)C1
- NAD(+) (MNXM8; chebi:57540), C21H26N7O14P2, charge -1, SMILES NC(=O)C1=CC=C[N+]([C@@H]2O[C@H](COP(=O)([O-])OP(=O)([O-])OC[C@H]3O[C@@H](N4C=NC5=C4N=CN=C5N)[C@H](O)[C@@H]3O)[C@@H](O)[C@H]2O)=C1

The same reaction in each source database:
- ModelSEED: NAD + Isopimaradienol = NADH + H+ + neoabietadienal

Names: alcohol dehydrogenase [NAD(P)+]; ALCOHOL-DEHYDROGENASE-NADP+-RXN.c.metaexp.CPD-8711_CPD-8726_NAD_NADH; alcohol dehydrogenase [NAD(P)]; alcohol:NAD(P)+ oxidoreductase; aldehyde reductase (NADPH/NADH); retinal reductase; alcohol dehydrogenase [NAD(P)(+)]
EC numbers: 1.1.1.71 (alcohol dehydrogenase [NAD(P)(+)])
Source identifiers: ModelSEED rxn36277
MetaNetX MNXR181603
